Effects of Intermittent Fasting on Brain and Cognitive Function
The Effects of Intermittent Fasting on Brain and Cognitive Function. Jip Gudden, et al. Nutrients. 2021 Sep;13(9):3166. PMC8470960, F2

Biochemical pathways involved in the metabolic switch. During intermittent fasting, glucose levels drop and through the process of lipolysis, fats (triacylglycerols and diacylglycerols) are metabolized to free fatty acids (FFAs). These lipids are then transported to the liver where they through the process of β-oxidation and the intermediate stages acetyl CoA and HMG-CoA are transformed into the ketones: acetoacetate (AcAc) and β-hydroxybutyrate (BHB). BHB and AcAc are transported from the blood into the brain and then into neurons. In addition to ketones metabolized in the liver, astrocytes are also capable of ketogenesis, which may provide an important local source of BHB for neurons. The reduction in availability of glucose and elevation of ketones lowers the AMP: ATP ratio in neurons, which activates the kinases AMPK and CaKMII and, in turn, through the activation of CREB and PGC1α stimulates autophagy. In addition, lower levels of glucose during fasting decrease the activity of the mTOR pathway, leading to autophagy. BHB can also upregulate the expression of brain-derived neurotrophic factor (BDNF) and may thereby promote mitochondrial biogenesis, synaptic plasticity, and cellular stress resistance. IF leads to lower levels of circulating insulin in the blood, which enhances neuroplasticity and protection against metabolic and oxidative stress through the insulin/IGF signaling pathway. Retrieved from [] with small modifications.

Automatic matches of the figure's words to Homo sapiens gene names (unchecked): ACY1, MTOR, BDNF
